MNXR179364: INDOLE-3-ACETALDEHYDE-OXIDASE-RXN

Reaction: 2 (indol-3-yl)acetate (MNXM383) + H2O2 (MNXM732620) = 2 indole-3-acetaldehyde (MNXM518) + O2 (MNXM735438)
Not balanced or not checked.
Compounds:
- (indol-3-yl)acetate (MNXM383; chebi:30854), C10H8NO2, charge -1, SMILES O=C([O-])CC1=CNC2=C1C=CC=C2
- H2O2 (MNXM732620; chebi:16240), H2O2, charge 0, SMILES [H]OO[H]
- indole-3-acetaldehyde (MNXM518; chebi:18086), C10H9NO, charge 0, SMILES O=CCC1=CNC2=C1C=CC=C2
- O2 (MNXM735438; chebi:15379), O2, charge 0, SMILES O=O

The same reaction in each source database:
- ModelSEED rxn30711 (INDOLE-3-ACETALDEHYDE-OXIDASE-RXN; reac_444): O2 + 2 Indoleacetaldehyde = H2O2 + 2 Indoleacetate
